Pathway figure: TMAO effect on CKD: Three main pathways are depicted: TMAO activates macrophages by stimulating NLRP3 (NOD-like receptor protein 3) and stimulates T cell differentiation to produce multiple inflammatory factors, such as TNFA, IL-6, etc
Paper: The microbial metabolite trimethylamine N-oxide and the kidney diseases. Jin-Qi Su, et al. Front Cell Infect Microbiol. 2025;15(NA). PMC11933022, F4
Automatic matches of the figure's words to Homo sapiens gene names (unchecked): NLRP3, SMAD3, SMAD4, MTOR, TNF, CRP

Caption: Model of TMAO effect on CKD: Three main pathways are depicted: TMAO activates macrophages by stimulating NLRP3 (NOD-like receptor protein 3) and stimulates T cell differentiation to produce multiple inflammatory factors, such as TNF-α, IL-6, etc., which exacerbate the inflammatory response; At the same time, it not only promotes the formation of NLRP3 inflammasome, but also activates the expression of NF-κB signaling pathway, Caspase-1 activation, PERK/Akt/mTOR pathway, IL-1β and other inflammatory and fibrosis-related factors, thus significantly enhancing the process of renal fibrosis. Finally, the function of the intrarenal transporters is affected, resulting in the accumulation of waste products in the kidney, which may further exacerbate kidney injury and fibrosis
